References for The Gap Junction-forming Connexin (Connexin) Family (TC 1.A.24) (part 2 of 2)
============================================================

Liu, F., F.T. Arce, S. Ramachandran, and R. Lal. (2006). Nanmechanics of hemichannel conformations. Connexin flexibility underlying channel opening and closing. J. Biol. Chem. 281: 23207-23217.
Liu, Y., M. Cao, X. Yan, X. Cai, Y. Li, C. Li, and T. Xue. (2023). Genome-wide identification of gap junction (connexins and pannexins) genes in black rockfish (Sebastes schlegelii): Evolution and immune response mechanism following challenge. Fish Shellfish Immunol 132: 108492.
Lohman, A.W., A.C. Straub, and S.R. Johnstone. (2016). Identification of Connexin43 Phosphorylation and S-Nitrosylation in Cultured Primary Vascular Cells. Methods Mol Biol 1437: 97-111.
López-Sundh, A.E., E. Escribano-Palomino, M. Feito-Rodríguez, J. Tenorio, M.E. Brizzi, K. Krasnovska Zayets, G. Servera-Negra, and R. de Lucas-Laguna. (2023). Keratitis-ichthyosis-deafness syndrome with lethal p.Ala88Val variant and severe hypercalcemia. Am J Med Genet A 191: 253-258.
Lukashkina, V.A., S. Levic, A.N. Lukashkin, N. Strenzke, and I.J. Russell. (2017). A connexin30 mutation rescues hearing and reveals roles for gap junctions in cochlear amplification and micromechanics. Nat Commun 8: 14530.
Lukowicz-Bedford, R.M., J.S. Eisen, and A.C. Miller. (2023). Gap junction mediated bioelectric coordination is required for slow muscle development, organization, and function. bioRxiv.
Maeda, S., S. Nakagawa, M. Suga, E. Yamashita, A. Oshima, Y. Fujiyoshi, and T. Tsukihara. (2009). Structure of the connexin 26 gap junction channel at 3.5 Å resolution. Nature 458: 597-602.
Maslova, E.A., K.E. Orishchenko, and O.L. Posukh. (2021). Functional Evaluation of a Rare Variant c.516G>C (p.Trp172Cys) in the (Connexin 26) Gene Associated with Nonsyndromic Hearing Loss. Biomolecules 11:.
Maulik, M., L. Vasan, A. Bose, S. Dutta Chowdhury, N. Sengupta, and J. Das Sarma. (2020). Amyloid-β regulates gap junction protein connexin 43 trafficking in cultured primary astrocytes. J. Biol. Chem. 295: 15097-15111.
Meens MJ., Pfenniger A., Kwak BR. and Delmar M. (2013). Regulation of cardiovascular connexins by mechanical forces and junctions. Cardiovasc Res. 99(2):304-14.
Michel, J.C., E.A. Martin, W.E. Crow, J.S. Kissinger, R.M. Lukowicz-Bedford, M. Horrocks, T.C. Branon, A.Y. Ting, and A.C. Miller. (2024). Electrical synapse molecular diversity revealed by proximity-based proteomic discovery. bioRxiv.
Misu, A., H. Yamanaka, T. Aramaki, S. Kondo, I.M. Skerrett, M.K. Iovine, and M. Watanabe. (2016). Two Different Functions of Connexin43 Confer Two Different Bone Phenotypes in Zebrafish. J. Biol. Chem. 291: 12601-12611.
Molica, F., M.J. Meens, S. Morel, and B.R. Kwak. (2014). Mutations in cardiovascular connexin genes. Biol Cell 106: 269-293.
Mugisho, O.O., J. Aryal, A. Shorne, H. Lyon, M.L. Acosta, C.R. Green, and I.D. Rupenthal. (2023). Orally Delivered Connexin43 Hemichannel Blocker, Tonabersat, Inhibits Vascular Breakdown and Inflammasome Activation in a Mouse Model of Diabetic Retinopathy. Int J Mol Sci 24:.
Nakagawa, S., S. Maeda, and T. Tsukihara. (2010). Structural and functional studies of gap junction channels. Curr. Opin. Struct. Biol. 20: 423-430.
Nalewajska, M., M. Marchelek-Myśliwiec, M. Opara-Bajerowicz, V. Dziedziejko, and A. Pawlik. (2020). Connexins-Therapeutic Targets in Cancers. Int J Mol Sci 21:.
Nunes, B., H. Pópulo, J.M. Lopes, M. Reis, G. Nascimento, A.G. Nascimento, J. Fernandes, M. Faria, D.P. de Carvalho, P. Soares, and L. Miranda-Alves. (2022). Connexin Expression in Pituitary Adenomas and the Effects of Overexpression of Connexin 43 in Pituitary Tumor Cell Lines. Genes (Basel) 13:.
Ohbuchi, T. and H. Suzuki. (2018). Synchronized roles of pannexin and connexin in nasal mucosal epithelia. Eur Arch Otorhinolaryngol. [Epub: Ahead of Print]
Okamoto, R., I. Goto, Y. Nishimura, I. Kobayashi, R. Hashizume, Y. Yoshida, R. Ito, Y. Kobayashi, M. Nishikawa, Y. Ali, S. Saito, T. Tanaka, Y. Sawa, M. Ito, and K. Dohi. (2020). Gap junction protein beta 4 plays an important role in cardiac function in humans, rodents, and zebrafish. PLoS One 15: e0240129.
Orthmann-Murphy, J.L., M. Freidin, E. Fischer, S.S. Scherer, and C.K. Abrams. (2007). Two distinct heterotypic channels mediate gap junction coupling between astrocyte and oligodendrocyte connexins. J. Neurosci. 27: 13949-13957.
Pace, N.P., V. Benoit, D. Agius, M.A. Grima, R. Parascandalo, P. Hilbert, and I. Borg. (2019). Two novel GJA1 variants in oculodentodigital dysplasia. Mol Genet Genomic Med 7: e882.
Pecoraro, M., S. Marzocco, R. Belvedere, A. Petrella, S. Franceschelli, and A. Popolo. (2023). Simvastatin Reduces Doxorubicin-Induced Cardiotoxicity: Effects beyond Its Antioxidant Activity. Int J Mol Sci 24:.
Pfenniger, A., A. Wohlwend, and B.R. Kwak. (2011). Mutations in connexin genes and disease. Eur J Clin Invest 41: 103-116.
Pinto, B.I., I.E. García, A. Pupo, M.A. Retamal, A.D. Martínez, R. Latorre, and C. González. (2016). Charged residues at the first transmembrane region contribute to the voltage dependence of connexins slow gate. J. Biol. Chem. [Epub: Ahead of Print]
Ponce-Mora, A., A. Yuste, G. Perini-Villanueva, M. Miranda, and E. Bejarano. (2023). Connexins Biology in the Pathophysiology of Retinal Diseases. Adv Exp Med Biol 1415: 229-234.
Posukh, O.L., E.A. Maslova, V.Y. Danilchenko, M.V. Zytsar, and K.E. Orishchenko. (2023). Functional Consequences of Pathogenic Variants of the Gene (Cx26) Localized in Different Cx26 Domains. Biomolecules 13:.
Pournia, F., M. Dang-Lawson, K. Choi, V. Mo, P.D. Lampe, and L. Matsuuchi. (2020). Identification of serine residues in the connexin43 carboxyl tail important for BCR-mediated spreading of B-lymphocytes. J Cell Sci 133:.
Press, E.R., Q. Shao, J.J. Kelly, K. Chin, A. Alaga, and D.W. Laird. (2017). Induction of cell death and gain-of-function properties of connexin26 mutants predict severity of skin disorders and hearing loss. J. Biol. Chem. [Epub: Ahead of Print]
Price, G.W., J.A. Potter, B.M. Williams, C.L. Cliff, P.E. Squires, and C.E. Hills. (2020). Connexin-mediated cell communication in the kidney: A potential therapeutic target for future intervention of diabetic kidney disease?: Joan Mott Prize Lecture. Exp Physiol 105: 219-229.
Puebla, C., B.A. Cisterna, D.P. Salas, F. Delgado-López, P.D. Lampe, and J.C. Sáez. (2016). Linoleic acid permeabilizes gastric epithelial cells by increasing connexin 43 levels in the cell membrane via a GPR40- and Akt-dependent mechanism. Biochim. Biophys. Acta. 1861: 439-448.
Puebla, C., M.A. Retamal, R. Acuña, and J.C. Sáez. (2017). Regulation of Connexin-Based Channels by Fatty Acids. Front Physiol 8: 11.
Puk, O., J. Löster, C. Dalke, D. Soewarto, H. Fuchs, B. Budde, P. Nürnberg, E. Wolf, M.H. de Angelis, and J. Graw. (2008). Mutation in a novel connexin-like gene (Gjf1) in the mouse affects early lens development and causes a variable small-eye phenotype. Invest Ophthalmol Vis Sci 49: 1525-1532.
Qi, C., S. Acosta Gutierrez, P. Lavriha, A. Othman, D. Lopez-Pigozzi, E. Bayraktar, D. Schuster, P. Picotti, N. Zamboni, M. Bortolozzi, F.L. Gervasio, and V.M. Korkhov. (2023). Structure of the connexin-43 gap junction channel in a putative closed state. Elife 12:.
Ráduly, G., Z. Pap, L. Dénes, A. Szántó, T.C. Sipos, and Z. Pávai. (2019). The immunoexpression of aquaporin 1, PAX2, PAX8, connexin 36, connexin 43 in human fetal kidney. Rom J Morphol Embryol 60: 437-444.
Rash, J.E., K.G. Vanderpool, T. Yasumura, J. Hickman, J.T. Beatty, and J.I. Nagy. (2016). KV1 channels identified in rodent myelinated axons, linked to Cx29 in innermost myelin: support for electrically active myelin in mammalian saltatory conduction. J Neurophysiol 115: 1836-1859.
Ray, A. and P.P. Mehta. (2021). Cysteine residues in the C-terminal tail of connexin32 regulate its trafficking. Cell Signal 85: 110063.
Ray, A., P. Katoch, N. Jain, and P.P. Mehta. (2018). Dileucine-like motifs in the C-terminal tail of connexin32 control its endocytosis and assembly into gap junctions. J Cell Sci 131:.
Retamal, M.A., A. Fernandez-Olivares, and J. Stehberg. (2021). Over-activated hemichannels: A possible therapeutic target for human diseases. Biochim. Biophys. Acta. Mol Basis Dis 1867: 166232.
Retamal, M.A., V.P. Orellana, N.J. Arévalo, C.G. Rojas, R.J. Arjona, C.A. Alcaíno, W. González, J.G. Canan, R. Moraga-Amaro, J. Stehberg, L. Reuss, and G.A. Altenberg. (2019). Cx46 hemichannel modulation by nitric oxide: Role of the fourth transmembrane helix cysteine and its possible involvement in cataract formation. Nitric Oxide 86: 54-62.
Ribeiro-Rodrigues, T.M., T. Martins-Marques, S. Morel, B.R. Kwak, and H. Girão. (2017). Role of connexin 43 in different forms of intercellular communication - gap junctions, extracellular vesicles and tunnelling nanotubes. J Cell Sci 130: 3619-3630.
Rodríguez-Sinovas, A., J.A. Sánchez, L. Valls-Lacalle, M. Consegal, and I. Ferreira-González. (2021). Connexins in the Heart: Regulation, Function and Involvement in Cardiac Disease. Int J Mol Sci 22:.
Roterman, I., K. Stapor, P. Fabian, and L. Konieczny. (2022). Connexins and Pannexins-Similarities and Differences According to the FOD-M Model. Biomedicines 10:.
Rozas-Villanueva, M.F., P. Casanello, and M.A. Retamal. (2020). Role of ROS/RNS in Preeclampsia: Are Connexins the Missing Piece? Int J Mol Sci 21:.
Sanchez, H.A., L. Kraujaliene, and V.K. Verselis. (2024). A pore locus in the E1 domain differentially regulates Cx26 and Cx30 hemichannel function. J Gen Physiol 156:.
Sanchez, H.A., N. Slavi, M. Srinivas, and V.K. Verselis. (2016). Syndromic deafness mutations at Asn 14 differentially alter the open stability of Cx26 hemichannels. J Gen Physiol 148: 25-42.
Šeda, O., D. Křenová, O. Oliyarnyk, L. Šedová, M. Krupková, F. Liška, B. Chylíková, L. Kazdová, and V. Křen. (2016). Heterozygous connexin 50 mutation affects metabolic syndrome attributes in spontaneously hypertensive rat. Lipids Health Dis 15: 199.
Sha, R.N., B. Dai, L.Q. Ren, X.Y. Han, J.L. Yuan, and D.J. Liu. (2020). Cx43 promotes SHF-DPCs proliferation in the hair follicle of Albas cashmere goats from anagen to telogen. Res Vet Sci 133: 92-97.
Shen, J., Q. Wu, J. You, X. Zhang, L. Zhu, X. Xia, C. Xue, and X. Tian. (2023). Characterization of a Novel Gja8 (Cx50) Mutation in a New Cataract Rat Model. Invest Ophthalmol Vis Sci 64: 18.
Shin, D.J., A.L. Germann, A.D. Johnson, S.A. Forman, J.H. Steinbach, and G. Akk. (2018). Propofol Is an Allosteric Agonist with Multiple Binding Sites on Concatemeric Ternary GABA Receptors. Mol Pharmacol 93: 178-189.
Slavi, N., A.H. Toychiev, S. Kosmidis, J. Ackert, S.A. Bloomfield, H. Wulff, S. Viswanathan, P.D. Lampe, and M. Srinivas. (2018). Suppression of connexin 43 phosphorylation promotes astrocyte survival and vascular regeneration in proliferative retinopathy. Proc. Natl. Acad. Sci. USA 115: E5934-E5943.
Soleilhac, E., M. Comte, A. da Costa, C. Barette, C. Picoli, M. Mortier, L. Aubry, F. Mouthon, M.O. Fauvarque, and M. Charvériat. (2021). Quantitative Automated Assays in Living Cells to Screen for Inhibitors of Hemichannel Function. SLAS Discov 26: 420-427.
Stridh, M.H., M. Tranberg, S.G. Weber, F. Blomstrand, and M. Sandberg. (2008). Stimulated efflux of amino acids and glutathione from cultured hippocampal slices by omission of extracellular calcium: likely involvement of connexin hemichannels. J. Biol. Chem. 283(16): 10347-10356.
Su, C.C., S.Y. Li, Y.C. Yen, J.H. Nian, W.G. Liang, and J.J. Yang. (2013). Mechanism of two novel human GJC3 missense mutations in causing non-syndromic hearing loss. Cell Biochem Biophys 66: 277-286.
Sugiura, K., M. Arima, K. Matsunaga, and M. Akiyama. (2015). The novel GJB3 mutation p.Thr202Asn in the M4 transmembrane domain underlies erythrokeratodermia variabilis. Br J Dermatol 173: 309-311.
Sun, Z., C. Xu, Y. Chen, D. Liu, P. Wu, and Q. Gao. (2022). Characterization of Pannexin1, Connexin32, and Connexin43 in Spotted Sea Bass (): They Are Important Neuro-Related Immune Response Genes Involved in Inflammation-Induced ATP Release. Front Immunol 13: 870679.
Talbot, J., M. Dupuy, S. Morice, F. Rédini, and F. Verrecchia. (2020). Antagonistic Functions of Connexin 43 during the Development of Primary or Secondary Bone Tumors. Biomolecules 10:.
Tarzemany, R., G. Jiang, H. Larjava, and L. Häkkinen. (2015). Expression and function of connexin 43 in human gingival wound healing and fibroblasts. PLoS One 10: e0115524.
Teubner B., B. Odermatt, M. Guldenagel, G. Sohl, J. Degen, F. Bukauskas, J. Kronengold, V.K. Verselis, Y.T. Jung, C.A. Kozak, K. Schilling, K. Willecke. (2001). Functional expression of the new gap junction gene connexin47 transcribed in mouse brain and spinal cord neurons. J. Neurosci. 21: 1117-1126.
Tian, X., C. Zhang, B. Zhou, X. Chen, X. Feng, L. Zheng, Y. Wang, S. Hao, and L. Hui. (2022). Case Report: A Novel Missense Variant Inherited From the Low-Level Mosaic Mother in a Chinese Female With Palmoplantar Keratoderma With Deafness. Front Genet 13: 938639.
Tichauer, J.E. and M. Rovegno. (2025). Role of astrocytes connexins - pannexins in acute brain injury. Neurotherapeutics 22: e00523.
Tien (田婷怡), T.Y., Y.J. Wu (吳懿哲), C.H. Su (蘇正煌), H.H. Wang (王學孝), C.L. Hsieh (謝金玲), B.J. Wang (王博正), Y. Su (蘇瑀), and H.I. Yeh (葉宏一). (2021). Reduction of Connexin 43 Attenuates Angiogenic Effects of Human Smooth Muscle Progenitor Cells via Inactivation of Akt and NF-κB Pathway. Arterioscler Thromb. Vasc. Biol. 41: 915-930.
Totland, M.Z., L.M. Knudsen, N.L. Rasmussen, Y. Omori, V. Sørensen, V.C.W. Elster, J.M. Stenersen, M. Larsen, C.L. Jensen, A.A. Zickfeldt Lade, E. Bruusgaard, S. Basing, K. Kryeziu, A. Brech, T. Aasen, R.A. Lothe, and E. Leithe. (2024). The E3 ubiquitin ligase ITCH negatively regulates intercellular communication via gap junctions by targeting connexin43 for lysosomal degradation. Cell Mol Life Sci 81: 171.
Tovar, L.M., C.F. Burgos, G.E. Yévenes, G. Moraga-Cid, J. Fuentealba, C. Coddou, L. Bascunan-Godoy, C. Catrupay, A. Torres, and P.A. Castro. (2023). Understanding the Role of ATP Release through Connexins Hemichannels during Neurulation. Int J Mol Sci 24:.
Toychiev, A.H., K. Batsuuri, and M. Srinivas. (2021). Gap Junctional Coupling Between Retinal Astrocytes Exacerbates Neuron.al Damage in Ischemia-Reperfusion Injury. Invest Ophthalmol Vis Sci 62: 27.
Tran, O., S. Kerruth, C. Coates, H. Kaur, C. Peracchia, T. Carter, and K. Török. (2023). Ca-Dependent and -Independent Calmodulin Binding to the Cytoplasmic Loop of Gap Junction Connexins. Int J Mol Sci 24:.
Trementozzi, A.N., S. Hufnagel, H. Xu, M.S. Hanafy, F. Rosero Castro, H.D.C. Smyth, Z. Cui, and J.C. Stachowiak. (2020). Gap Junction Liposomes for Efficient Delivery of Chemotherapeutics to Solid Tumors. ACS Biomater Sci Eng 6: 4851-4857.
Unger, V.M., N.M. Kumar, N.B. Gilula, and M. Yeager. (1999). Three-dimensional structure of a recombinant gap junction membrane channel. Science 283: 1176-1180.
Valdez Capuccino, J.M., P. Chatterjee, I.E. García, W.M. Botello-Smith, H. Zhang, A.L. Harris, Y. Luo, and J.E. Contreras. (2018). The connexin26 human mutation N14K disrupts cytosolic intersubunit interactions and promotes channel opening. J Gen Physiol. [Epub: Ahead of Print]
Valiunas V., R. Mui, E. McLachlan, G. Valdimarsson, P.R. Brink, T.W. White. (2004). Biophysical characterization of zebrafish connexin35 hemichannels. Am J Physiol. Cell Physiol. 287: C1596-1604
Varela-Eirín, M., P. Carpintero-Fernández, A. Guitián-Caamaño, A. Varela-Vázquez, A. García-Yuste, A. Sánchez-Temprano, S.B. Bravo-López, J. Yañez-Cabanas, E. Fonseca, R. Largo, A. Mobasheri, J.R. Caeiro, and M.D. Mayán. (2022). Extracellular vesicles enriched in connexin 43 promote a senescent phenotype in bone and synovial cells contributing to osteoarthritis progression. Cell Death Dis 13: 681.
Verselis, V.K. (2017). Connexin hemichannels and cochlear function. Neurosci Lett. [Epub: Ahead of Print]
Villanelo, F., P.J. Minogue, J. Maripillán, M. Reyna-Jeldes, J. Jensen-Flores, I.E. García, E.C. Beyer, T. Pérez-Acle, V.M. Berthoud, and A.D. Martínez. (2024). Connexin channels and hemichannels are modulated differently by charge reversal at residues forming the intracellular pocket. Biol Res 57: 31.
Wahl, C.M., C. Schmidt, M. Hecker, and N.D. Ullrich. (2022). Distress-Mediated Remodeling of Cardiac Connexin-43 in a Novel Cell Model for Arrhythmogenic Heart Diseases. Int J Mol Sci 23:.
Walrave, L., M. Vinken, L. Leybaert, and I. Smolders. (2020). Astrocytic Connexin43 Channels as Candidate Targets in Epilepsy Treatment. Biomolecules 10:.
Wang, C.H., A.W. Duster, B.O. Aydintug, M.G. Zarecki, and H. Lin. (2018). Chloride Ion Transport by theCLC Cl/HAntiporter: A Combined Quantum-Mechanical and Molecular-Mechanical Study. Front Chem 6: 62.
Wang, J., Z.Y. Yang, Y.F. Guo, J.Y. Kuang, X.W. Bian, and S.C. Yu. (2017). Targeting different domains of gap junction protein to control malignant glioma. Neuro Oncol. [Epub: Ahead of Print]
Wang, K.J. and S.Q. Zhu. (2012). A novel p.F206I mutation in Cx46 associated with autosomal dominant congenital cataract. Mol Vis 18: 968-973.
White, T.W. and D.L. Paul. (1999). Genetic diseases and gene knockouts reveal diverse connexin functions. Annu. Rev. Physiol. 61: 283-310.
White, T.W., H. Wang, R. Mui, J. Litteral, and P.R. Brink. (2004). Cloning and functional expression of invertebrate connexins from Halocynthia pyriformis. FEBS Lett. 577: 42-48.
Wong, S.H., W.H. Wang, P.H. Chen, S.Y. Li, and J.J. Yang. (2017). Functional analysis of a nonsyndromic hearing loss-associated mutation in the transmembrane II domain of the GJC3 gene. Int J Med Sci 14: 246-256.
Xiong, X., W. Chen, C. Chen, Q. Wu, and C. He. (2024). Analysis of the function and therapeutic strategy of connexin 43 from its subcellular localization. Biochimie 218: 1-7.
Xu, J. and B.J. Nicholson. (2023). Divergence between Hemichannel and Gap Junction Permeabilities of Connexin 30 and 26. Life (Basel) 13:.
Yang, D., M. Chen, S. Yang, F. Deng, and X. Guo. (2023). Connexin hemichannels and pannexin channels in toxicity: Recent advances and mechanistic insights. Toxicology 488: 153488.
Ye, Y., M. Wu, Y. Qiao, T. Xie, Y. Yu, and K. Yao. (2019). Identification and preliminary functional analysis of two novel congenital cataract associated mutations of Cx46 and Cx50. Ophthalmic Genet 40: 428-435.
Yeager, M. and N.B. Gilula. (1992). Membrane topology and quaternary structure of cardiac gap junction ion channels. J. Mol. Biol. 223: 929-948.
Yeager, M., V.M. Unger, and M.M. Falk. (1998). Synthesis, assembly and structure of gap junction intercellular channels. Curr. Opin. Struct. Biol. 8: 517-524.
Zhang, D., C. Zhou, Q. Wang, L. Cai, W. Du, X. Li, X. Zhou, and J. Xie. (2018). Extracellular Matrix Elasticity Regulates Osteocyte Gap Junction Elongation: Involvement of Paxillin in Intracellular Signal Transduction. Cell Physiol Biochem 51: 1013-1026.
Zhang, J., M.A. Riquelme, R. Hua, F.M. Acosta, S. Gu, and J.X. Jiang. (2022). Connexin 43 hemichannels regulate mitochondrial ATP generation, mobilization, and mitochondrial homeostasis against oxidative stress. Elife 11:.
Zhang, K., Q.W. Guan, X.Y. Zhou, Q.X. Xia, X.X. Yin, H.H. Zhou, and X.Y. Mao. (2021). The mutual interplay of redox signaling and connexins. J Mol Med (Berl). [Epub: Ahead of Print]
Zhang, X., T. Zou, Y. Liu, and Y. Qi. (2006). The gating effect of calmodulin and calcium on the connexin50 hemichannel. Biol Chem 387: 595-601.
Zhang, X.H., J. Da Wang, H.Y. Jia, J.S. Zhang, Y. Li, Y. Xiong, J. Li, X.X. Li, Y. Huang, G.Y. Zhu, S.S. Rong, M. Wormstone, and X.H. Wan. (2018). Mutation profiles of congenital cataract genes in 21 northern Chinese families. Mol Vis 24: 471-477.
Zhao, Z., G. Liu, H. Zhang, P. Ruan, J. Ge, and Q. Liu. (2021). BIRC5, GAJ5, and lncRNA NPHP3-AS1 Are Correlated with the Development of Atrial Fibrillation-Valvular Heart Disease. Int Heart J 62: 153-161.
Zhou JZ. and Jiang JX. (2014). Gap junction and hemichannel-independent actions of connexins on cell and tissue functions--an update. FEBS Lett. 588(8):1186-92.
Zonta, F., D. Buratto, G. Crispino, A. Carrer, F. Bruno, G. Yang, F. Mammano, and S. Pantano. (2018). Cues to Opening Mechanisms From Electric Field Excitation of Cx26 Hemichannel and Mutagenesis Studies in HeLa Transfectans. Front Mol Neurosci 11: 170.
Zytsar, M.V., M.S. Bady-Khoo, V.Y. Danilchenko, E.A. Maslova, N.A. Barashkov, I.V. Morozov, A.A. Bondar, and O.L. Posukh. (2020). High Rates of Three Common Mutations c.516G>C, c.-23+1G>A, c.235delC in Deaf Patients from Southern Siberia Are Due to the Founder Effect. Genes (Basel) 11:.